Nck2 (MGI:MGI:1306821)
Organism: Mus musculus
Type: Gene Ontology causal activity model

Annotated activities:
- Nck2 acts causally upstream of or within dendritic spine development [PMID 17310244]
- Nck2 acts causally upstream of or within cell migration [PMID 12637565]
- Nck2 acts causally upstream of or within actin filament organization [PMID 12637565]
- Nck2 acts causally upstream of or within ephrin receptor signaling pathway [PMID 17310244]
- Nck2 acts causally upstream of or within lamellipodium assembly [PMID 12808099]
- Nck2 acts causally upstream of or within immunological synapse formation [PMID 17310244]
- Nck2 has protein-containing complex binding; input Ephb1 [PMID 17310244]
- Nck2 has protein-containing complex binding; input Git1 [PMID 17310244]
- Nck2 has protein-containing complex binding; input Git2 [PMID 17310244]
Other statements:
- Nck2 (located in postsynaptic density) [PMID 17310244]
- Nck2 (located in synapse) [PMID 17310244]
- Nck2 (located in vesicle membrane) [PMID 12147689]